Curated chemical-gene interactions, Comparative Toxicogenomics Database
Organism: Rattus norvegicus

The compound results in decreased expression of:
- Il1b (PMID 12878482)
- Il6 (PMID 11479256)

The compound results in increased secretion of protein:
- Mb, Tnni2 (PMID 19628585)

The compound results in decreased expression of mRNA:
- Fgf2 (PMID 11479256)

The compound results in decreased expression of protein:
- Fgf2 (PMID 11479256)

The compound results in increased activity of protein:
- Nr1i3 (PMID 15802384)

The compound results in decreased prenylation of protein:
- Rab4a (PMID 16239165)

The compound affects the expression of protein:
- Rab4a (PMID 16239165)

Effects on cell and tissue processes:
- the compound inhibits the reaction [Doxorubicin results in increased apoptotic process], in Myocytes, Cardiac, Cells, Cultured (PMID 12878482)
- the compound results in decreased apoptotic process, in Heart (PMID 12878482)
- the compound results in increased necrotic cell death, in Quadriceps Muscle (PMID 28717097)
- the compound results in decreased regulation of blood pressure, in Cardiovascular System (PMID 11479256)
- the compound results in increased vacuole organization, in Quadriceps Muscle (PMID 28717097)

Compound: cerivastatin (MeSH C086276)
